RIM101 (SGD:S000001019)
GO-CAM causal activity model. Organism: Saccharomyces cerevisiae S288C.

Annotated activities:
- RIM101 has DNA-binding transcription repressor activity, RNA polymerase II-specific [PMID 16024810]
- RIM101 acts in ascospore formation [PMID 8417990]
- RIM101 acts in fungal-type cell wall biogenesis [PMID 16524906]
- RIM101 acts in positive regulation of transcription by RNA polymerase II [PMID 8417990]
- RIM101 acts in negative regulation of transcription by RNA polymerase II [PMID 12509465]
- RIM101 acts in cellular response to alkaline pH [PMID 11050096]
- RIM101 acts in positive regulation of division septum assembly [PMID 19633265]
- RIM101 acts in cellular response to anoxia [PMID 20402793]
- RIM101 acts in meiotic cell cycle [PMID 8367297]
- RIM101 has zinc ion binding [PMID 30358795]
Other statements:
- RIM101 (located in nucleus) [PMID 20382759]